EC 2.7.1.40: pyruvate kinase (BRENDA) (part 3 of 17)
Reaction: ATP + pyruvate = ADP + phosphoenolpyruvate
IC50 in Homo sapiens: 0.00174 mM for (1,4-dioxo-1,4-dihydronaphthalen-2-yl)methyl piperidine-1-carbodithioate (recombinant His-tagged enzyme, pH 7.5, 37°C) [Ning 2017]; 0.00221 mM for (3-methyl-1,4-dioxo-1,4-dihydronaphthalen-2-yl)methyl benzylcarbamodithioate (recombinant His-tagged enzyme, pH 7.5, 37°C) [Ning 2017]; 0.00258 mM for (1,4-dioxo-1,4-dihydronaphthalen-2-yl)methyl diethylcarbamodithioate (recombinant His-tagged enzyme, pH 7.5, 37°C) [Ning 2017]; 0.00295 mM for (3-methyl-1,4-dioxo-1,4-dihydronaphthalen-2-yl)methyl piperidine-1-carbodithioate (recombinant His-tagged enzyme, pH 7.5, 37°C) [Ning 2017]; 0.00423 mM for (1,4-dioxo-1,4-dihydronaphthalen-2-yl)methyl morpholine-4-carbodithioate (recombinant His-tagged enzyme, pH 7.5, 37°C) [Ning 2017]; 0.00457 mM for (3-methyl-1,4-dioxo-1,4-dihydronaphthalen-2-yl)methyl dibutylcarbamodithioate (recombinant His-tagged enzyme, pH 7.5, 37°C) [Ning 2017]; 0.00493 mM for 3-methyl-1,4-dioxo-1,4-dihydronaphthalen-2-yl piperidine-1-carbodithioate (recombinant His-tagged enzyme, pH 7.5, 37°C) [Ning 2017]; 0.00508 mM for (3-methyl-1,4-dioxo-1,4-dihydronaphthalen-2-yl)methyl cyclohexyl(methyl)carbamodithioate (recombinant His-tagged enzyme, pH 7.5, 37°C) [Ning 2017]; 0.00528 mM for (3-methyl-1,4-dioxo-1,4-dihydronaphthalen-2-yl)methyl 1,3-thiazolidine-3-carbodithioate (recombinant His-tagged enzyme, pH 7.5, 37°C) [Ning 2017]; 0.00589 mM for (3-methyl-1,4-dioxo-1,4-dihydronaphthalen-2-yl)methyl thiomorpholine-4-carbodithioate (recombinant His-tagged enzyme, pH 7.5, 37°C) [Ning 2017]; 0.00679 mM for (3-methyl-1,4-dioxo-1,4-dihydronaphthalen-2-yl)methyl dipropylcarbamodithioate (recombinant His-tagged enzyme, pH 7.5, 37°C) [Ning 2017]; 0.0085 mM for 3-methyl-1,4-dioxo-1,4-dihydronaphthalen-2-yl morpholine-4-carbodithioate (recombinant His-tagged enzyme, pH 7.5, 37°C) [Ning 2017]; 0.00878 mM for (3-methyl-1,4-dioxo-1,4-dihydronaphthalen-2-yl)methyl diethylcarbamodithioate (recombinant His-tagged enzyme, pH 7.5, 37°C) [Ning 2017]; 0.00882 mM for shikonin (pH 7.5, 37°C) [Ning 2017]; 0.00998 mM for 3-methyl-1,4-dioxo-1,4-dihydronaphthalen-2-yl dipropylcarbamodithioate (recombinant His-tagged enzyme, pH 7.5, 37°C) [Ning 2017]; 0.0117 mM for (3-methyl-1,4-dioxo-1,4-dihydronaphthalen-2-yl)methyl 3,5-dimethylmorpholine-4-carbodithioate (recombinant His-tagged enzyme, pH 7.5, 37°C) [Ning 2017]; 0.01411 mM for (3-methyl-1,4-dioxo-1,4-dihydronaphthalen-2-yl)methyl diprop-2-en-1-ylcarbamodithioate (recombinant His-tagged enzyme, pH 7.5, 37°C) [Ning 2017]
IC50 in Homo sapiens: 0.01424 mM for (3-methyl-1,4-dioxo-1,4-dihydronaphthalen-2-yl)methyl 4-methylpiperazine-1-carbodithioate (recombinant His-tagged enzyme, pH 7.5, 37°C) [Ning 2017]; 0.01524 mM for (3-methyl-1,4-dioxo-1,4-dihydronaphthalen-2-yl)methyl morpholine-4-carbodithioate (recombinant His-tagged enzyme, pH 7.5, 37°C) [Ning 2017]; 0.01566 mM for (1,4-dimethoxynaphthalen-2-yl)methyl dipropylcarbamodithioate (recombinant His-tagged enzyme, pH 7.5, 37°C) [Ning 2017]; 0.01973 mM for (3-methyl-1,4-dioxo-1,4-dihydronaphthalen-2-yl)methyl pyrrolidine-1-carbodithioate (recombinant His-tagged enzyme, pH 7.5, 37°C) [Ning 2017]; 0.02 mM for (3-methyl-1,4-dioxo-1,4-dihydronaphthalen-2-yl)methyl (4-methylpiperidin-1-yl)carbamodithioate (recombinant His-tagged enzyme, pH 7.5, 37°C) [Ning 2017]; 0.02 mM for (3-methyl-1,4-dioxo-1,4-dihydronaphthalen-2-yl)methyl 4-(propan-2-yl)piperazine-1-carbodithioate (recombinant His-tagged enzyme, pH 7.5, 37°C) [Ning 2017]; 0.02 mM for (3-methyl-1,4-dioxo-1,4-dihydronaphthalen-2-yl)methyl 4-acetylpiperazine-1-carbodithioate (recombinant His-tagged enzyme, pH 7.5, 37°C) [Ning 2017]; 0.02 mM for (3-methyl-1,4-dioxo-1,4-dihydronaphthalen-2-yl)methyl bis(2-hydroxyethyl)carbamodithioate (recombinant His-tagged enzyme, pH 7.5, 37°C) [Ning 2017]; 0.02 mM for (3-methyl-1,4-dioxo-1,4-dihydronaphthalen-2-yl)methyl methylcarbamodithioate (recombinant His-tagged enzyme, pH 7.5, 37°C) [Ning 2017]; 0.02 mM for (3-methyl-1,4-dioxo-1,4-dihydronaphthalen-2-yl)methyl piperidin-1-ylcarbamodithioate (recombinant His-tagged enzyme, pH 7.5, 37°C) [Ning 2017]; 0.02 mM for (3-methyl-1,4-dioxo-1,4-dihydronaphthalen-2-yl)methyl [(pyridin-2-yl)methyl]carbamodithioate (recombinant His-tagged enzyme, pH 7.5, 37°C) [Ning 2017]; 0.02 mM for (3-methyl-1,4-dioxo-1,4-dihydronaphthalen-2-yl)methyl [(pyridin-3-yl)methyl]carbamodithioate (recombinant His-tagged enzyme, pH 7.5, 37°C) [Ning 2017]; 0.02 mM for (3-methyl-1,4-dioxo-1,4-dihydronaphthalen-2-yl)methyl [(pyridin-4-yl)methyl]carbamodithioate (recombinant His-tagged enzyme, pH 7.5, 37°C) [Ning 2017]; 0.02 mM for (3-methyl-1,4-dioxo-1,4-dihydronaphthalen-2-yl)methyl [2-(diethylamino)ethyl]carbamodithioate (recombinant His-tagged enzyme, pH 7.5, 37°C) [Ning 2017]; 0.02 mM for 3-methyl-1,4-dioxo-1,4-dihydronaphthalen-2-yl 4-acetylpiperazine-1-carbodithioate (recombinant His-tagged enzyme, pH 7.5, 37°C) [Ning 2017]; 0.00096 mM for (1,4-dioxo-1,4-dihydronaphthalene-2,3-diyl)bis(methylene) di(1,3-thiazolidine-3-carbodithioate) (pH 7.5, 37°C, recombinant enzyme) [Ning 2018]
IC50 in Homo sapiens: 0.00105 mM for (1,4-dioxo-1,4-dihydronaphthalene-2,3-diyl)bis(methylene) dithiomorpholine-4-carbodithioate (pH 7.5, 37°C, recombinant enzyme) [Ning 2018]; 0.00233 mM for (1,4-dioxo-1,4-dihydronaphthalene-2,3-diyl)bis(methylene) dipyrrolidine-1-carbodithioate (pH 7.5, 37°C, recombinant enzyme) [Ning 2018]; 0.00264 mM for (1,4-dioxo-1,4-dihydronaphthalene-2,3-diyl)bis(methylene) dimorpholine-4-carbodithioate (pH 7.5, 37°C, recombinant enzyme) [Ning 2018]; 0.00278 mM for (1,4-dioxo-1,4-dihydronaphthalene-2,3-diyl)bis(methylene) bis(diethylcarbamodithioate) (pH 7.5, 37°C, recombinant enzyme) [Ning 2018]; 0.00295 mM for (3-methyl-1,4-dioxo-1,4-dihydronaphthalen-2-yl)methyl piperidine-1-carbodithioate (pH 7.5, 37°C, recombinant enzyme) [Ning 2018]; 0.00308 mM for (1,4-dioxo-1,4-dihydronaphthalene-2,3-diyl)bis(methylene) bis(dipropylcarbamodithioate) (pH 7.5, 37°C, recombinant enzyme) [Ning 2018]; 0.00882 mM for shikonin (pH 7.5, 37°C, recombinant enzyme) [Ning 2018]; 0.01 mM for (1,4-dioxo-1,4-dihydronaphthalene-2,3-diyl)bis(methylene) bis(dimethylcarbamodithioate) (pH 7.5, 37°C, recombinant enzyme) [Ning 2018]; 0.01 mM for (1,4-dioxo-1,4-dihydronaphthalene-2,3-diyl)bis(methylene) bis(diprop-2-en-1-ylcarbamodithioate) (pH 7.5, 37°C, recombinant enzyme) [Ning 2018]
KM in Homo sapiens: allosteric pattern dissappears at pH 5.9 [Staal 1975]; kinetic properties [Kahn 1982]; allosteric enzyme [Kahn 1982]; kinetic properties of phosphorylated and dephosphorylated kinases [Kahn 1982]; 0.17 mM for phosphoenolpyruvate (pH 8.0, 32°C, activation by 2 mM D-fructose-1,6-bisphosphate) [Dombrauckas 2005]; 0.24 mM for ADP (pH 8.0, 32°C, activation by 2 mM D-fructose-1,6-bisphosphate) [Dombrauckas 2005]; 0.34 mM for ADP (pH 8.0, 32°C) [Dombrauckas 2005]; 2.1 mM for phosphoenolpyruvate (pH 8.0, 32°C) [Dombrauckas 2005]; 0.13 mM for phosphoenolpyruvate (wild type enzyme, in the presence of K+, in 50 mM Mes-Tris, pH 6.0, at 25°C) [Oria-Hernandez 2005]; 0.24 mM for phosphoenolpyruvate (mutant enzyme E117K, in the absence of K+, in 50 mM Mes-Tris, pH 6.0, at 25°C) [Oria-Hernandez 2005]; 0.61 mM for phosphoenolpyruvate (wild type enzyme, in the absence of K+, in 50 mM Mes-Tris, pH 6.0, at 25°C) [Oria-Hernandez 2005]; 2 mM for ADP (mutant enzyme E117K, in the absence of K+, in 50 mM Mes-Tris, pH 6.0, at 25°C) [Oria-Hernandez 2005]; 2.3 mM for ADP (wild type enzyme, in the presence of K+, in 50 mM Mes-Tris, pH 6.0, at 25°C) [Oria-Hernandez 2005]; 14.1 mM for ADP (wild type enzyme, in the absence of K+, in 50 mM Mes-Tris, pH 6.0, at 25°Cin 50 mM Mes-Tris, pH 6.0, at 25°C) [Oria-Hernandez 2005]; 0.9 mM for phosphoenolpyruvate [Narli 2005]; 0.0003 mM for phosphoenolpyruvate (Y235F mutant, Vmax = 0.6 micromol/min/mg) [Dharmarajan 2008]; 0.0018 mM for phosphoenolpyruvate (Y235A mutant, Vmax = 1.1 micromol/min/mg) [Dharmarajan 2008]; 0.0018 mM for phosphoenolpyruvate (Y235S mutant, Vmax = 1.2 micromol/min/mg) [Dharmarajan 2008]; 0.0019 mM for phosphoenolpyruvate (wild-type, Vmax = 3.8 micromol/min/mg) [Dharmarajan 2008]; 0.1 mM for phosphoenolpyruvate (in the presence of D-fructose 1,6-bisphosphate) [Boxer 2009]; 1.5 mM for phosphoenolpyruvate (in the absence of activator) [Boxer 2009]; phosphoenolpyruvate affinity is sensitive to the nature of the side chain at position 436 [Holyoak 2013]; 0.112 mM for phosphoenolpyruvate (mutant C436M, pH not specified in the publication, 30°C) [Holyoak 2013]; 0.24 mM for phosphoenolpyruvate (wild-type enzyme, pH not specified in the publication, 30°C) [Holyoak 2013]; 0.345 mM for phosphoenolpyruvate (mutant C436H, pH not specified in the publication, 30°C) [Holyoak 2013]; 0.372 mM for phosphoenolpyruvate (mutant C436A, pH not specified in the publication, 30°C) [Holyoak 2013]; 0.552 mM for phosphoenolpyruvate (mutant S12D, pH not specified in the publication, 30°C) [Holyoak 2013]
KM in Homo sapiens: 0.703 mM for phosphoenolpyruvate (mutant C436N, pH not specified in the publication, 30°C) [Holyoak 2013]; 0.768 mM for phosphoenolpyruvate (mutant C436T, pH not specified in the publication, 30°C) [Holyoak 2013]; 0.802 mM for phosphoenolpyruvate (mutant C436S, pH not specified in the publication, 30°C) [Holyoak 2013]; 0.804 mM for phosphoenolpyruvate (mutant C436D, pH not specified in the publication, 30°C) [Holyoak 2013]; 0.25 mM for ADP (mutant PKM2G415R, pH 7.6, 37°C) [Yan 2016]; 1.2 mM for phosphoenolpyruvate (mutant PKM2G415R, pH 7.6, 37°C) [Yan 2016]
kcat in Homo sapiens: 3.2 s-1 for phosphoenolpyruvate (wild type enzyme, in the absence of K+, in 50 mM Mes-Tris, pH 6.0, at 25°C) [Oria-Hernandez 2005]; 161 s-1 for phosphoenolpyruvate (mutant enzyme E117K, in the absence of K+, in 50 mM Mes-Tris, pH 6.0, at 25°C) [Oria-Hernandez 2005]; 1182 s-1 for phosphoenolpyruvate (wild type enzyme, in the presence of K+, in 50 mM Mes-Tris, pH 6.0, at 25°C) [Oria-Hernandez 2005]; 0.57 s-1 for phosphoenolpyruvate (mutant PKM2G415R, pH 7.6, 37°C) [Yan 2016]
kcat/KM in Homo sapiens: 0.475 mM-1 s-1 for phosphoenolpyruvate (mutant PKM2G415R, pH 7.6, 37°C) [Yan 2016]
Specific activity in Homo sapiens: 330 µmol/min/mg (pH 8.0, 30°C, erythrocyte enzyme) [Kahn 1982]; 420 µmol/min/mg (liver enzyme, pH 8.0, 30°C) [Kahn 1982]; 0.02 µmol/min/mg (in the absence of K+) [Oria-Hernandez 2005]; 250 µmol/min/mg (in the presence of K+) [Oria-Hernandez 2005]
Function in Homo sapiens: physiological function (pyruvate kinase and annexin I expressed by nerve growth factor contributes to granule formation containing TNF-alpha as well as other mediators in mast cells, which play a major role in allergic diseases via a TrkA/ERK pathway) [Kim 2008]; malfunction (erythrocytes from individuals with pyruvate kinase deficiency are resistant to invasion by Plasmodium falciparum parasites, and erythrocytes infected with ring-stage parasites are preferentially cleared by macrophages in vitro) [Ayi 2009]; malfunction (pyruvate kinase deficiency provides protection against infection and replication of Plasmodium falciparum in human erythrocytes) [Ayi 2008]; physiological function (PKM1 expression reduces the tumorigenicity of lung cancer cells, the M2 splice isoform of pyruvate kinase is important for cancer metabolism and tumour growth, the switch to the M2 isoform of pyruvate kinase in tumour cells is necessary to cause the metabolic phenotype known as the Warburg effect, PKM2 knockdown is rescued by expression of PKM1 in vitro) [Christofk 2008b]; physiological function (PKM2 enhances the use of glycolytic intermediates for macromolecular biosynthesis and tumor growth, PKM2 can clearly contribute to the development of aerobic glycolysis and the Warburg effect) [Ferguson 2008]; malfunction (human liver pyruvate kinase shows reduced affinity for phosphoenolpyruvate several days after cell lysis because Cys436 is oxidized, an effect of aging. The side chain of residue 436 is energetically coupled to phosphoenolpyruvate binding, overview) [Holyoak 2013]; energetic coupling between an oxidizable cysteine and the phosphorylatable N-terminus of human liver pyruvate kinase determines substrate affinity and activity, overview. Oxidation of Cys436 and phosphorylation of the N-terminus at Ser12 may function through a similar mechanism, namely the interruption of an activating interaction between the nonphosphorylated N-terminus with the nonoxidized main body of the protein. Modeling of C436M-L-PYK-citrate-Mn-ATP-Fru-1,6-bisphosphate complex using crystal structure of S12D mutant in a S12D-L-PYK-Fru-1,6-bisphosphate-Mn-Na-citrate complex, overview [Holyoak 2013]; physiological function (acquisition of ProTalpha kinase activity by M2 isozyme seems to be due to the phosphorylation of serine and threonine residues, which, besides being essential for its catalytic activity, induces a trimeric association of ProTalpha kinase. Cytosolic phosphorylation of ProTaalpha, which then migrates to the nucleus, where it influences chromatin activity) [Diaz-Jullien 2011]
Function in Homo sapiens: malfunction (missense mutations of M2-PK are described in the lymphocytes of an Indian Bloom syndrome patient. Inhibition of M2-PK isdirectly linked with the initiation of mast cell degranulation) [Mazurek 2012]; expression of M2-PK is under the control of nutrients, insulin, different transcription factors such as SP1, SP3, HIF-1alpha, as well as c-myc, the zonula occludens protein 2 (ZO-2), Ras and microRNA 133a and 133b [Mazurek 2012]; physiological function (pyruvate kinase is a glycolytic enzyme catalyzing the ATP regenerating dephosphorylation of phosphoenolpyruvate to pyruvate. Pyruvate kinase is responsible for net ATP production within the glycolytic sequence. Besides its role as glycolytic enzyme M2-PK may also function as protein kinase. In tumor metabolism the quaternary structure of M2-PK (tetramer:dimer ratio) determines whether glucose is used for glycolytic energy regeneration (highly active tetrameric form, Warburg effect) or synthesis of cell building blocks (nearly inactive dimeric form) which are both prerequisites for cells with a high proliferation rate. In tumor cells the nearly inactive dimeric form of M2-PK is predominant due to direct interactions with different oncoproteins. Besides its key functions in tumor metabolism, M2-PK may also react as protein kinase as well as co activator of transcription factors. The mTOR/HIF-1a/c-myc/M2-PK cascade may be one explanation for the increased aerobic glycolysis in tumor cells first described by Otto Warburg, overview. Nuclear translocation of M2-PK by the somatostatin analogue TT232, H2O2 or UV light are linked to the induction of caspase independent apoptosis. M2-PK binds to the mast cell IgE receptor FcepsilonRI and plays a crucial role in responses to allergens) [Mazurek 2012]; physiological function (the expression of the M2 isozyme of pyruvate kinase plays an important role in the anabolic metabolism of cancer cells) [Walsh 2011]; physiological function (the Warburg effect, a metabolic change, originates from a shift in the expression of alternative spliced isoforms of the glycolytic enzyme pyruvate kinase, from PKM1 to PKM2. While PKM1 is constitutively active, PKM2 is switched from an inactive dimer form to an active tetramer form by small molecule activators. Activation of PKM2 may counter the abnormal cellular metabolism in cancer cells, and consequently decreased cellular proliferation) [Yacovan 2012]; malfunction (consequence of PKM2 inhibition is a reduced glycolytic flux, which can be reflected by the rates of cellular glucose consumption and lactate production) [Chen 2012]
Function in Homo sapiens: physiological function (pyruvate kinase isozyme PKM2 is a rate-limiting enzyme of aerobic glycolysis in cancer cells and plays important roles in cancer metabolism and growth. Vitamin K3/vitamin K5-enhanced toxicity of doxorubicin is associated with pyruvate kinase activity) [Chen 2012]; malfunction (the absence of extracellular serine and glycine has a pronounced inhibitory effect on pyruvate kinase activity) [Chaneton 2012]; metabolism (low pyruvate kinase activity can drive serine and glycine biosynthesis, important link between key metabolic processes observed in cancer, namely preferential PKM2 expression, aerobic glycolysis and serine biosynthesis) [Chaneton 2012]; metabolism (in the absence of serine, an allosteric activator of PKM2, glycolytic efflux to lactate is significantly reduced in PKM2-expressing cells. This inhibition of PKM2 results in the accumulation of glycolytic intermediates that feed into serine synthesis. the GCN2-ATF4, general control nonderepressible 2 kinase-activating transcription factor 4, pathway collaborates with PKM2-dependent alterations in glycolytic metabolism to coordinate serine synthesis) [Ye 2012]; physiological function (PKM2-expressing cells can maintain mammalian target of rapamycin complex 1 activity and proliferate in serine-depleted medium, but PKM1-expressing cells cannot. Pyruvate kinase M2 promotes de novo serine synthesis to sustain mTORC1 activity and cell proliferation upon serine depletion, mTOR is a key molecular sensor for nutrient availability and a regulator of cell growth and proliferation. PKM2 confers rsistance to proliferation arrest under serine starvation, tumor cells use serine-dependent regulation of PKM2 and GCN2 to modulate the flux of glycolytic intermediates in support of cell proliferation, overview) [Ye 2012]; malfunction (PKM2 inhibition accumulates all upstream glycolytic intermediates as an anabolic feed for synthesis of lipids and nucleic acids. Downregulation of the enzyme activity by either phosphorylation or dissociation into dimer blocks the pyruvate production and leads in turn to an accumulation of the synthetic precursors to activate nucleic acid and lipid biosynthesis, required for cell division. The reduced cellular ATP amount as a result of PKM2 inactivation possibly activates TIGAR protein through AMPK-p53 pathway) [Gupta 2010]; metabolism (pyruvate kinase catalyzes the last but rate-limiting step of glycolysis) [Gupta 2010]; physiological function (tetrameric isozyme PKM2 is an allosterically regulated isoform and intrinsically designed to downregulate its activity by subunit dissociation from tetramer to dimer, which results in partial inhibition of glycolysis at the last step. Reassociation of PKM2 into active tetramer replenishes the normal catabolism as a feedback after cell division. PKM2 is a metabolic regulator, involvement of this enzyme in a variety of pathways, protein-protein interactions, and nuclear transport suggests its potential to perform multiple nonglycolytic functions with diverse implications, overview. Downregulation of the enzyme activity by either phosphorylation or dissociation into dimer blocks the pyruvate production and leads in turn to an accumulation of the synthetic precursors to activate nucleic acid and lipid biosynthesis, required for cell division PKM2 saves the cell from nutritional stress-dependent apoptosis during cell division process) [Gupta 2010]
Function in Homo sapiens: malfunction (hereditary enzyme deficiency leads to chronic nonspherocytic hemolytic anemia) [van Oirschot 2014]; metabolism (red blood cell pyruvate kinase is a key regulatory enzyme of red cell metabolism) [van Oirschot 2014]; metabolism (pyruvate kinase isoenzyme M2 plays an important role in the control of glucose metabolism) [Adem 2016]; physiological function (the conversion between the pyruvate kinase and protein kinase activities of PKM2 are an important mechanism mediating the effects of growth signals in promoting cell proliferation) [Gao 2013]; metabolism (pyruvate kinase M2 activates mTORC1 by phosphorylating its inhibitor AKT1S1) [He 2016]; malfunction (depletion of isoform PKM2 suppresses the proliferation of Hep-G2 and Huh-7 cells and enhances the activities of the epidermal growth factor/epidermal growth factor receptor and transforming growth factorbetA1/transforming growth factor receptor signaling pathways) [Chen 2015]; physiological function (isoform PKM2 plasy different roles in modulating the proliferation and metastasis of hepatocellular carcinoma cells) [Chen 2015]; malfunction (allosteric site structure analysis of wild-type and mutant enzymes, overview. In the S531E variant glutamate binds in place of the 6'-phosphate of fructose-1,6-bisphosphate in the allosteric site, leading to partial allosteric activation. The structure of the D499N mutant does not provide structural evidence for the previously observed allosteric activation of the D499N variant) [McFarlane 2019]; metabolism (human liver pyruvate kinase (hLPYK) catalyzes the conversion of phosphoenolpyruvate (PEP) to pyruvate through a phosphoryl transfer from PEP to ADP, generating pyruvate and ATP. In human liver, this penultimate step of glycolysis is allosterically regulated by fructose-1,6-bisphosphate (Fru-1,6-BP), an earlier intermediate of glycolysis) [McFarlane 2019]; changes in the allosteric site of human liver pyruvate kinase upon activator binding include the breakage of an intersubunit cation-Pi bond. Conformational toggle between the open and closed positions of the allosteric loop, structure analysis of wild-type and mutant enzymes, overview. In the absence of fructose-1,6-bisphosphate the open position is stabilized, in part, by a cation-Pi bond between Trp527 and Arg538' (from an adjacent monomer). In the S531E variant glutamate binds in place of the 6'-phosphate of fructose-1,6-bisphosphate in the allosteric site, leading to partial allosteric activation. The structure of the D499N mutant does not provide structural evidence for the previously observed allosteric activation of the D499N variant [McFarlane 2019]
Function in Homo sapiens: physiological function (human liver pyruvate kinase (hLPYK) converts phosphoenolpyruvate to pyruvate in the final step of glycolysis. hLPYK is allosterically activated by fructose-1,6-bisphosphate (Fru-1,6-BP)) [McFarlane 2019]; physiological function (human pyruvate kinase isoform M2 (PKM2) is a glycolytic enzyme isoform implicated in cancer. Malignant cancer cells have higher levels of dimeric PKM2, which is regarded as an inactive form of tetrameric pyruvate kinase. The enzymatic activity of the PKM2 dimer likely has a key role in cancer progression. In addition to its classical role in generating ATP from ADP and the phosphate donor PEP, PKM2 also has been found to phosphorylate protein substrates) [Yan 2016]; malfunction (the inhibition of pyruvate kinase by Zn2+ may be responsible for the cytotoxicity of this metal by decreasing glycolytic flux) [Murakami 2017]; physiological function (pyruvate kinase M2 (PKM2) is a rate-limiting enzyme of the glycolytic pathway which is highly expressed in cancer cells. Cancer cells rely heavily on PKM2 for anabolic and energy requirements) [Ning 2017]; physiological function (pyruvate kinase M2 isoform (PKM2) is a crucial protein responsible for aerobic glycolysis of cancer cells. Activation of PKM2 may alter an aberrant metabolism in cancer cells) [Li 2018]; malfunction (aberrant growth factor signalling and oxidative stress inhibit PKM2, which results in the diversion of glucose carbons into anabolic and redox regulating pathways that are essential for cell growth and survival. Proliferating PKM2-null tumour cells have no detectable PK expression, which likely reflects an adaptation that suppresses expression of PKM1 in these tumours. Consistent with a negative role of high PK activity in tumour growth, both exogenous expression of PKM1 or pharmacological activators that overcome endogenous PKM2-inhibiting mechanisms impede tumour growth by increasing cellular PK activity, effectively rendering endogenous PKM2 into a PKM1-like enzyme) [Gehrig 2017]; molecular dynamics (MD) simulations of the human PKM2 (hPKM2) monomer in the absence (apo-hPKM2) or presence of FBP (hPKM2-FBP), analysis of the mechanical response of PKM2 upon binding of FBP, overview [Gehrig 2017]; physiological function (various intracellular mechanisms in cancer cells maintain PKM2 in a low-activity monomeric state and forced stabilisation of tetrameric PKM2 increases its enzymatic activity thereby impeding cell proliferation) [Gehrig 2017]
Function in Homo sapiens: physiological function (relationship between pyruvate kinase activity and cariogenic biofilm formation in Streptococcus mutans biotypes in caries patients, analysis of pyruvate kinase activity with respect to caries severity, statistical analysis, overview) [Krzysciak 2017]; amino acid-bound crystal structures of PKM2 display distinctive interactions within the binding pocket, causing unique allosteric effects in the enzyme. Structure-function analyses of amino acid-mediated PKM2 regulation, overview, revealing the chemical requirements in the development of mechanism-based small-molecule modulators targeting the amino acid-binding pocket of PKM2 and provide broader insights into the regulatory mechanisms of complex allosteric enzyme [Nandi 2020]; physiological function (pyruvate kinase muscle isoform 2 (PKM2) is a key glycolytic enzyme involved in ATP generation and critical for cancer metabolism. PKM2 is expressed in many human cancers and is regulated by complex mechanisms that promote tumor growth and proliferation. Amino acids are involved in regulation of pyruvate kinase muscle isoform 2, overview. Various stimuli allosterically regulate PKM2 by cycling it between highly active and less active states. Several small molecules activate PKM2 by binding to its intersubunit interface. Despite binding similarly to PKM2, cysteine and serine differentially regulate the enzyme) [Nandi 2020]; physiological function (The prolyl hydroxylase 3 (PHD3, EC 1.14.11.29) protein is less abundant in normal oxygen conditions (normoxia) but increases under deficient oxygen condition (hypoxia). Since cancerous cells often thrive in hypoxic conditions and predominantly express the pyruvate kinase isoforms 2 (PKM2), the PHD3/PKM2 interaction might be particularly important in cancer development. Protein interaction analysis and PHD3/PKM2 complex structure analysis, overview. PHD3 hydroxylates the PKM2 at two specific proline residues. The hydroxylated PKM2 shows enhanced binding with HIF-1alpha, which in turn increases the activity of HIF-1alpha) [Kumar 2020]; malfunction (overexpression of wild-type PKM2 increases H3K9 acetylation at the CYP1A1 enhancer, whereas overexpression of the PKM2K367M mutant fails to do so, indicating that efficient histone acetylation at the CYP1A1 enhancer requires the pyruvate kinase activity of PKM2) [Matsuda 2016]; metabolism (pyruvate kinase M2 (PKM2) and pyruvate dehydrogenase complex (PDC) regulate production of acetyl-CoA, which functions as an acetyl donor in diverse enzymatic reactions, including histone acetylation. PKM2, the E2 subunit of PDC and histone acetyltransferase p300 constitute a complex on chromatin with arylhydrocarbon receptor (AhR), a transcription factor associated with xenobiotic metabolism. All of these factors are recruited to the enhancer of AhR-target genes, in an AhR-dependent manner) [Matsuda 2016]

References:
[Staal 1975] Staal, G.E.J.; Koster, J.F.; Veeger, C. Human erythrocyte pyruvate kinase (1975), Methods Enzymol., 42C, 182-186.
[Kahn 1982] Kahn, A.; Marie, J. Pyruvate kinases from human erythrocytes and liver (1982), Methods Enzymol., 90, 131-140.
[Dombrauckas 2005] Dombrauckas, J.D.; Santarsiero, B.D.; Mesecar, A.D. Structural basis for tumor pyruvate kinase M2 allosteric regulation and catalysis (2005), Biochemistry, 44, 9417-9429.
[Oria-Hernandez 2005] Oria-Hernandez, J.; Cabrera, N.; Perez-Montfort, R.; Ramirez-Silva, L. Pyruvate kinase revisited: the activating effect of K+ (2005), J. Biol. Chem., 280, 37924-37929.
[Narli 2005] Narli, N.; Satar, M.; Kayrin, L.; Yapicioglu, H.; Oezlue, F.; Budgayci, R. The activity and kinetics of pyruvate kinase in hypoxic newborns (2005), Pediatr. Hematol. Oncol., 22, 567-573.
[Dharmarajan 2008] Dharmarajan, L.; Case, C.L.; Dunten, P.; Mukhopadhyay, B. Tyr235 of human cytosolic phosphoenolpyruvate carboxykinase influences catalysis through an anion-quadrupole interaction with phosphoenolpyruvate carboxylate (2008), FEBS J., 275, 5810-5819.
[Kim 2008] Kim, J.Y.; Kim, D.Y.; Ro, J.Y. Granule formation in NGF-cultured mast cells is associated with expressions of pyruvate kinase type M2 and annexin I proteins (2008), Int. Arch. Allergy Immunol., 146, 287-297.
[Ayi 2009] Ayi, K.; Liles, W.C.; Gros, P.; Kain, K.C. Adenosine triphosphate depletion of erythrocytes simulates the phenotype associated with pyruvate kinase deficiency and confers protection against Plasmodium falciparum in vitro (2009), J. Infect. Dis., 200, 1289-1299.
[Boxer 2009] Boxer, M.B.; Jiang, J.K.; Vander Heiden, M.G.; Shen, M.; Skoumbourdis, A.P.; Southall, N.; Veith, H.; Leister, W.; Austin, C.P.; Park, H.W.; Inglese, J.; Cantley, L.C.; Auld, D.S.; Thomas, C.J. Evaluation of substituted N,N’-diarylsulfonamides as activators of the tumor cell specific M2 isoform of pyruvate kinase (2009), J. Med. Chem., 53, 1048-1055.
[Ayi 2008] Ayi, K.; Min-Oo, G.; Serghides, L.; Crockett, M.; Kirby-Allen, M.; Quirt, I.; Gros, P.; Kain, K.C. Pyruvate kinase deficiency and malaria (2008), N. Engl. J. Med., 358, 1805-1810.
[Christofk 2008b] Christofk, H.R.; Vander Heiden, M.G.; Harris, M.H.; Ramanathan, A.; Gerszten, R.E.; Wei, R.; Fleming, M.D.; Schreiber, S.L.; Cantley, L.C. The M2 splice isoform of pyruvate kinase is important for cancer metabolism and tumour growth (2008), Nature, 452, 230-233.
[Ferguson 2008] Ferguson, E.C.; Rathmell, J.C. New roles for pyruvate kinase M2: working out the Warburg effect (2008), Trends Biochem. Sci., 33, 359-362.
[Holyoak 2013] Holyoak, T.; Zhang, B.; Deng, J.; Tang, Q.; Prasannan, C.B.; Fenton, A.W. Energetic coupling between an oxidizable cysteine and the phosphorylatable N-terminus of human liver pyruvate kinase (2013), Biochemistry, 52, 466-476.
[Diaz-Jullien 2011] Diaz-Jullien, C.; Moreira, D.; Sarandeses, C.S.; Covelo, G.; Barbeito, P.; Freire, M. The M2-type isoenzyme of pyruvate kinase phosphorylates prothymosin alpha in proliferating lymphocytes (2011), Biochim. Biophys. Acta, 1814, 355-365.
[Mazurek 2012] Mazurek, S. Pyruvate kinase M2: A key enzyme of the tumor metabolome and its medical relevance (2012), Biomed. Res., 23, 133-142.
[Walsh 2011] Walsh, M.J.; Brimacombe, K.R.; Veith, H.; Bougie, J.M.; Daniel, T.; Leister, W.; Cantley, L.C.; Israelsen, W.J.; Vander Heiden, M.G.; Shen, M.; Auld, D.S.; Thomas, C.J.; Boxer, M.B. 2-Oxo-N-aryl-1,2,3,4-tetrahydroquinoline-6-sulfonamides as activators of the tumor cell specific M2 isoform of pyruvate kinase (2011), Bioorg. Med. Chem. Lett., 21, 6322-6327.
[Yacovan 2012] Yacovan, A.; Ozeri, R.; Kehat, T.; Mirilashvili, S.; Sherman, D.; Aizikovich, A.; Shitrit, A.; Ben-Zeev, E.; Schutz, N.; Bohana-Kashtan, O.; Konson, A.; Behar, V.; Becker, O.M. 1-(sulfonyl)-5-(arylsulfonyl)indoline as activators of the tumor cell specific M2 isoform of pyruvate kinase (2012), Bioorg. Med. Chem. Lett., 22, 6460-6468.
[Chen 2012] Chen, J.; Jiang, Z.; Wang, B.; Wang, Y.; Hu, X. Vitamin K3 and K5 are inhibitors of tumor pyruvate kinase M2 (2012), Cancer Lett., 316, 204-210.
[Chaneton 2012] Chaneton, B.; Hillmann, P.; Zheng, L.; Martin, A.C.; Maddocks, O.D.; Chokkathukalam, A.; Coyle, J.E.; Jankevics, A.; Holding, F.P.; Vousden, K.H.; Frezza, C.; OReilly, M.; Gottlieb, E. Serine is a natural ligand and allosteric activator of pyruvate kinase M2 (2012), Nature, 491, 458-462.
[Ye 2012] Ye, J.; Mancuso, A.; Tong, X.; Ward, P.S.; Fan, J.; Rabinowitz, J.D.; Thompson, C.B. Pyruvate kinase M2 promotes de novo serine synthesis to sustain mTORC1 activity and cell proliferation (2012), Proc. Natl. Acad. Sci. USA, 109, 6904-6909.
[Gupta 2010] Gupta, V.; Bamezai, R.N. Human pyruvate kinase M2: a multifunctional protein (2010), Protein Sci., 19, 2031-2044.
[van Oirschot 2014] van Oirschot, B.A.; Francois, J.J.; van Solinge, W.W.; van Wesel, A.C.; Rijksen, G.; van Amstel, H.K.; van Wijk, R. Novel type of red blood cell pyruvate kinase hyperactivity predicts a remote regulatory locus involved in PKLR gene expression (2014), Am. J. Hematol., 89, 380-384.
[Adem 2016] Adem, S.; Aslan, A.; Ahmed, I.; Krohn, K.; Guler, C.; Comakl?, V.; Demirdag, R.; Kuzu, M. Inhibitory and Activating Effects of Some Flavonoid Derivatives on Human Pyruvate Kinase Isoenzyme M2 (2016), Arch. Pharm., 349, 132-136.
[Gao 2013] Gao, X.; Wang, H.; Yang, J.J.; Chen, J.; Jie, J.; Li, L.; Zhang, Y.; Liu, Z.R. Reciprocal regulation of protein kinase and pyruvate kinase activities of pyruvate kinase M2 by growth signals (2013), J. Biol. Chem., 288, 15971-15979.
[He 2016] He, C.L.; Bian, Y.Y.; Xue, Y.; Liu, Z.X.; Zhou, K.Q.; Yao, C.F.; Lin, Y.; Zou, H.F.; Luo, F.X.; Qu, Y.Y.; Zhao, J.Y.; Ye, M.L.; Zhao, S.M.; Xu, W. Pyruvate kinase M2 activates mTORC1 by phosphorylating AKT1S1 (2016), Sci. Rep., 6, 21524.
[Chen 2015] Chen, Y.L.; Song, J.J.; Chen, X.C.; Xu, W.; Zhi, Q.; Liu, Y.P.; Xu, H.Z.; Pan, J.S.; Ren, J.L.; Guleng, B. Mechanisms of pyruvate kinase M2 isoform inhibits cell motility in hepatocellular carcinoma cells (2015), World J. Gastroenterol., 21, 9093-9102.
[McFarlane 2019] McFarlane, J.S.; Ronnebaum, T.A.; Meneely, K.M.; Chilton, A.; Fenton, A.W.; Lamb, A.L. Changes in the allosteric site of human liver pyruvate kinase upon activator binding include the breakage of an intersubunit cation-Pi bond (2019), Acta Crystallogr. Sect. F, 75, 461-469 .
[Yan 2016] Yan, M.; Chakravarthy, S.; Tokuda, J.M.; Pollack, L.; Bowman, G.D.; Lee, Y.S. Succinyl-5-aminoimidazole-4-carboxamide-1-ribose 5-phosphate (SAICAR) activates pyruvate kinase isoform M2 (PKM2) in its dimeric form (2016), Biochemistry, 55, 4731-4736 .
[Murakami 2017] Murakami, K.; Yoshino, M. Zinc inhibition of pyruvate kinase of M-type isozyme (2017), Biometals, 30, 335-340 .
[Ning 2017] Ning, X.; Qi, H.; Li, R.; Li, Y.; Jin, Y.; McNutt, M.A.; Liu, J.; Yin, Y. Discovery of novel naphthoquinone derivatives as inhibitors of the tumor cell specific M2 isoform of pyruvate kinase (2017), Eur. J. Med. Chem., 138, 343-352 .
[Li 2018] Li, R.; Ning, X.; Zhou, S.; Lin, Z.; Wu, X.; Chen, H.; Bai, X.; Wang, X.; Ge, Z.; Li, R.; Yin, Y. Discovery and structure-activity relationship of novel 4-hydroxy-thiazolidine-2-thione derivatives as tumor cell specific pyruvate kinase M2 activators (2018), Eur. J. Med. Chem., 143, 48-65 .
[Gehrig 2017] Gehrig, S.; Macpherson, J.A.; Driscoll, P.C.; Symon, A.; Martin, S.R.; MacRae, J.I.; Kleinjung, J.; Fraternali, F.; Anastasiou, D. An engineered photoswitchable mammalian pyruvate kinase (2017), FEBS J., 284, 2955-2980 .
[Krzysciak 2017] Krzysciak, W.; Papie?, M.; Jurczak, A.; Koscielniak, D.; Vyhouskaya, P.; Zagorska-Swiezy, K.; Skalniak, A. Relationship between pyruvate kinase activity and cariogenic biofilm formation in Streptococcus mutans biotypes in caries patients (2017), Front. Microbiol., 8, 856 .
[Nandi 2020] Nandi, S.; Dey, M. Biochemical and structural insights into how amino acids regulate pyruvate kinase muscle isoform 2 (2020), J. Biol. Chem., 295, 5390-5403 .
[Ning 2018] Ning, X.; Qi, H.; Li, R.; Jin, Y.; McNutt, M.A.; Yin, Y. Synthesis and antitumor activity of novel 2,3-didithiocarbamate substituted naphthoquinones as inhibitors of pyruvate kinase M2 isoform (2018), J. Enzyme Inhib. Med. Chem., 33, 126-129 .
[Kumar 2020] Kumar, S.; Patel, A.K. Purification and characterization of prolyl hydroxylase 3/pyruvate kinase isoform 2 protein complex (2020), Mol. Biotechnol., 62, 111-118 .
[Matsuda 2016] Matsuda, S.; Adachi, J.; Ihara, M.; Tanuma, N.; Shima, H.; Kakizuka, A.; Ikura, M.; Ikura, T.; Matsuda, T. Nuclear pyruvate kinase M2 complex serves as a transcriptional coactivator of arylhydrocarbon receptor (2016), Nucleic Acids Res., 44, 636-647 .